Pathway figure: LPAR3 regulates EPO induction by hypoxia
Paper: Deficiency of lysophosphatidic acid receptor 3 decreases erythropoietin production in hypoxic mouse kidneys. Nan Yin, et al. Lipids Health Dis. 2024;23(NA). PMC11572133, F7
Candidate Homo sapiens genes, from OCR of the figure and alias matching: VHL, LPA, LPAR3

Caption: LPAR3 regulates EPO induction by hypoxia. In hypoxic cells, LPAR3 is activated by LPA or its agonist OMPT, resulting in PI3K-Akt pathway activation, which contributes to the stabilization of HIF-2α. The stabilized HIF-2α subsequently translocates into the nucleus and forms a heterodimer with HIF-β to bind with the HRE (HIF-responsive element) in the Epo promoter for transcriptional activation of the Epo gene. The induction of EPO by hypoxia is suppressed by treatment with the LPAR1/3 inhibitor Ki16425 or LY294002, a pan-PI3K inhibitor
